A compound

[Properties]
  Formula: C5H13NO6PR

[Reactions]
  this compound + H2O <=> 1-Alkyl-sn-glycero-3-phosphate + Ethanolamine (R04362, EC 3.1.4.39)

[Classification]
  Lipids > GP  Glycerophospholipids > GP02 Glycerophosphoethanolamines > GP0206 Monoalkylglycerophosphoethanolamines

The compound described above: 1-Alkyl-sn-glycero-3-phosphoethanolamine
KEGG compound C04476

[Comment]
  Generic compound in reaction hierarchy

[Cross-references]
  PubChem: 7096
